SEMG1 (Homo sapiens): relations recorded in Comparative Toxicogenomics Database
Gene-to-gene relations here were derived automatically, often by joining two papers through a shared chemical. They need not mean that one gene acts on the other.

SEMG1 has its state changed by ADIPOQ [PMID 19081562, 27156127]; AKR1C3 [PMID 19010312, 20036328, 27156127]; BMP15 [PMID 22366471, 27156127]; BMP2 [PMID 23313114, 27156127]; CA1 [PMID 16582407, 23720494]; CGA [PMID 19501113, 20378682, 22451503, 27156127]; CGB3 [PMID 8263139, 18191855, 19368227, 20130263, 22429990, 22461451 and 2 more]; CGB5 [PMID 8263139, 18191855, 19368227, 20130263, 22429990, 22461451 and 2 more]; CGB8 [PMID 8263139, 18191855, 19368227, 20130263, 22429990, 22461451 and 2 more]; COMT [PMID 15288375, 27156127]; CYP19A1 [PMID 9435150, 16024248, 16030167, 16054388, 16569475, 21259292 and 4 more]; CYP1A1 [PMID 27156127, 31374317]; CYP2C19 [PMID 9714305, 27156127]; EGF [PMID 1502195, 16582407]; ESR1 [PMID 16061840, 27156127]; ESRRA [PMID 20351196, 27156127]; FGF8 [PMID 27156127]; FGF9 [PMID 22798350, 27156127]; FSHB [PMID 8263139, 17028438, 18535249, 19081562, 19501113, 22067323 and 12 more]; GDF9 [PMID 22366471, 27156127]; HSD17B1 [PMID 16054388, 18855374, 27156127]; HSD17B12 [PMID 16166196, 17280614, 17641292, 27156127]; HSD17B2 [PMID 16054388, 27156127]; HSD17B4 [PMID 16054388, 27156127]; HSD17B7 [PMID 16054388, 27156127].
SEMG1 has its state changed by HSPA1B [PMID 16513158, 16582407]; IFNA1 [PMID 16005709, 16582407]; IFNA13 [PMID 16005709, 16582407]; IFNG [PMID 16582407, 19306086]; IGF1 [PMID 17656051, 19081562, 21239528, 21315524, 22798350, 23152920 and 2 more]; IGF2 [PMID 24055520, 27156127]; IL1A [PMID 1502195, 9278552, 16582407]; IL1B [PMID 1502195, 16582407]; IL6 [PMID 16513158, 16582407, 20471814, 21333594]; LEP [PMID 10965932, 16582407]; LHB [PMID 8263139, 19394185, 23433069, 27156127]; MCOLN1 [PMID 16582407, 20864526]; MIR182 [PMID 16582407, 22045813]; MIR183 [PMID 16582407, 22045813]; MIR96 [PMID 16582407, 22045813]; NAMPT [PMID 23315983, 27156127]; NBDY [PMID 16582407, 23720494]; NGB [PMID 16582407, 19154338]; PPCDC [PMID 16582407, 23720494]; PRL [PMID 2943108, 12650681, 27156127]; PSEN1 [PMID 16582407, 21239495]; SLC11A2 [PMID 16582407, 19306086]; SLC30A1 [PMID 16582407, 18615482]; SLC30A2 [PMID 16582407, 17065149, 17126599, 17349999, 19494234, 19496757]; SLC30A3 [PMID 16582407, 17349999].
SEMG1 has its state changed by SLC30A5 [PMID 16582407, 17234632]; SLC30A8 [PMID 16582407, 16984975]; SLC39A1 [PMID 11301334, 12888280, 14525987, 15322118, 16582407, 17126599 and 1 more]; SLC39A4 [PMID 12801924, 14709598, 15322118, 16582407, 17126599, 17202136]; SLC39A6 [PMID 12839489, 16582407, 17126599, 18272141]; SLC39A8 [PMID 16582407, 18390834]; SULT1E1 [PMID 27156127]; TGFB1 [PMID 18635743, 27156127]; TNF [PMID 7532385, 16030167, 16513158, 16582407, 19306086, 27156127]; TRPM7 [PMID 16582407, 30770447]; TRPV5 [PMID 16582407, 23968883]; TRPV6 [PMID 16582407, 21146870].
SEMG1 is affected by 17beta-estradiol [PMID 27156127]; 5-aza-2'-deoxycytidine [PMID 18468680]; Zinc deficiency; aflatoxin B1 [PMID 27153756]; amiodarone [PMID 19774075]; benzo[a]pyrene [PMID 22316170, 27901495]; carbamazepine [PMID 25979313]; hydroquinone O-beta-D-glucopyranoside [PMID 17103032]; okadaic acid [PMID 19397276]; potassium dichromate [PMID 23718831]; quartz [PMID 27917503]; ribonucleotide; silicon dioxide [PMID 27917503].
SEMG1 is in a complex with ESR1.